Pathway: glycolysis
Organism: Amycolatopsis methanolica

Class: Carbohydrate degradation

Sub-pathway: D-glyceraldehyde 3-phosphate and glycerone phosphate from D-glucose
Step 3 of 4: ATP-dependent 6-phosphofructokinase, gene pfkA, UniProt Q8VU09, EC 2.7.1.11
  beta-D-fructose 6-phosphate + ATP = beta-D-fructose 1,6-bisphosphate + ADP + H(+) [RHEA:16109] PMID:11717283
  Cofactors: Mg(2+)
  Regulation: AMP causes 20-40% inhibition and diphosphate causes 20-50% inhibition. ADP, citrate, PEP and FBP have no effect.
  Location: Cytoplasm
  Evidence for the pathway: by sequence model
Step 3 of 4: Pyrophosphate--fructose 6-phosphate 1-phosphotransferase, gene pfp, UniProt Q59126, EC 2.7.1.90
  beta-D-fructose 6-phosphate + diphosphate = beta-D-fructose 1,6-bisphosphate + phosphate + H(+) [RHEA:13613] PMID:7961441
  Cofactors: Mg(2+)
  Regulation: Non-allosteric.
  Location: Cytoplasm
  Function: Catalyzes the phosphorylation of D-fructose 6-phosphate, the first committing step of glycolysis. Uses inorganic phosphate (PPi) as phosphoryl donor instead of ATP like common ATP-dependent phosphofructokinases (ATP-PFKs), which renders the reaction reversible, and can thus function both in glycolysis and gluconeogenesis. Consistently, PPi-PFK can replace the enzymes of both the forward (ATP-PFK) and reverse (fructose-bisphosphatase (FBPase)) reactions.
  Evidence for the pathway: by sequence model
